A compound

[Properties]
- Formula: C15H26O3
- Exact mass: 254.1882
- Mol weight: 254.3651

The compound described above: Kikkanol A
KEGG compound C17603

[Cross-references]
- PubChem: 96023948
- ChEBI: 81209
- KNApSAcK: C00030609
- NIKKAJI: J1.075.875K
